MGAT4B: pathway-derived functional interactions
Reactome functional interaction network. Organism: Homo sapiens.

MGAT4B is functionally linked, without direction, to [same reaction] FUT8, MGAT5.